Candidate Homo sapiens genes, from OCR of the figure and alias matching: SRC, EEF2, TSC2, TSC1, RHEB, PTEN, PDK1, EIF4E

Caption: Proposed model for the effects of acute Mn exposure on PI3K/Akt/mTOR/4E-BP1 signaling pathway in BGC. For a detailed description please refer to the discussion section of this manuscript.
Paper: Acute Manganese Exposure Modifies the Translation Machinery via PI3K/Akt Signaling in Glial Cells. Jzmín Soto-Verdugo, et al. ASN Neuro. 2022 Jan-Dec;14:17590914221131452. PMC9551334, F9
Pathway figure: Acute Manganese Exposure Modifies the Translation Machinery via PI3K/Akt Signaling in Glial Cells
